glutathione biosynthesis (GLUTATHIONESYN-PWY)

Organism: Pseudomonas aeruginosa PAO1
Source: PAMDB

Proteins:
Glutamate--cysteine ligase (gshA, PA5203); Glutathione synthetase (gshB, PA0407)

Metabolites:
Hydrogen ion; ATP; ADP; phosphate; Glycine; L-Cysteine; L-glutamate; glutathione